A compound

Properties
* Formula: C12H8Cl2O
* Exact mass: 237.9952
* Mol weight: 239.0973

This compound is 2',5'-Dichloro-3-biphenylol.
KEGG compound C14734
Also called: 2',5'-Dichloro-3-hydroxybiphenyl

Cross-references
* CAS: 53905-29-6
* PubChem: 17395733
* ChEBI: 34192
* NIKKAJI: J146.421C
